Fur regulon
Pelobacter propionicus DSM 2379, RegPrecise 3

Biological process: Iron homeostasis
Effector: Iron ion, (Fe2+)
Regulator family: FUR
Regulator locus tag: Ppro_0772
Regulog: Fur - Desulfuromonadales
Regulator type: Transcription factor
Regulation mode: repressor (activator)
Size: 12 genes in 6 operons
Method: comparative genomics reconstruction; positions are relative to the first gene's start codon

Regulated operons:
Operon Gmet_2833
  Site: TTGAAAACAAAGTTCAA at -51 (score 4.9)
  Gmet_2833 (Ppro_0788): hypothetical protein
Operon PF10087
  Site: TTGATAATGGATATCAA at -38 (score 5.2)
  PF10087 (Ppro_0789): hypothetical protein
Operon feoA1-feoA2-feoB2-Ppro_0794
  Site: ATGAAAATAACGGTCAG at -29 (score 4.4)
  feoA1 (Ppro_0791): Ferrous iron transport protein A
  feoA2 (Ppro_0792): Ferrous iron transport protein A
  feoB2 (Ppro_0793): Ferrous iron transport protein B
  Ppro_0794: hypothetical protein
Operon feoB1-ideR
  Site: ATGAAAATGATTATCAA at -68 (score 5.8)
  feoB1 (Ppro_3681): Ferrous iron transport protein B
  ideR (Ppro_3680): iron (metal) dependent repressor, DtxR family
Operon feoB1-Gura_3000-ideR
  Site: GTGAAAATGAATGTCAA at -40 (score 5.3)
  feoB1 (Ppro_0773): Ferrous iron transport protein B
  Gura_3000 (Ppro_0774): hypothetical protein
  ideR (Ppro_0775): iron (metal) dependent repressor, DtxR family
Operon fur
  Site: TTGAAATTCAACTTCAA at -31 (score 5.3)
  fur (Ppro_0772): Ferric uptake regulation protein FUR
